Pathway figure: Host and HBV Interactions and Their Potential Impact on Clinical Outcomes
Paper: Host and HBV Interactions and Their Potential Impact on Clinical Outcomes. Alexis Jose-Abrego, et al. Pathogens. 2023 Sep;12(9):1146. PMC10535809, F3

Caption: HBV interaction with host metabolic pathways. Metabolic control orchestrated by hepatitis B protein X (HBx): (1–3) The hepatitis B protein X (HBx) mediates metabolic control by activating genes linked to glycolysis (grey arrows). (7) HBx modifies the expression of long non-coding RNA UCA1, leading to increased expression of hexokinase and upregulation of phosphofructokinase, glyceraldehyde-3-phosphate dehydrogenase (GAPDH), pyruvate kinase (PK), phosphoglycerate kinase (PGK), and lactate dehydrogenase (LDH). This enzymatic surge propels enhanced glycolysis, elevating pyruvate production. (8) The resulting pyruvate enters the mitochondria, converting to acetyl coenzyme A (acetyl-CoA) and entering the Krebs cycle. (9) Citrate undergoes reactions releasing carbon dioxide and generating reduced compounds NADPH and FADH. (10) This process boosts succinyl-CoA conversion to succinate, producing more GDP that converts to ATP. (6) HBx influences gluconeogenesis by up-regulating phosphoenolpyruvate carboxykinase (PEPCK) and glucose-6-phosphatase (G6PC), facilitating the conversion of oxaloacetate to phosphoenolpyruvate and hydrolysis of glucose-6-phosphate to glucose. (4) HBx stimulates transcription of glucose-6-phosphate dehydrogenase (G6PD), pivotal in the pentose phosphate pathway (PPP). (5) The PPP crucially generates nicotinamide adenine dinucleotide phosphate (NADPH) and ribose-5-phosphate, vital for nucleotide biosynthesis. (11) HBx interacts with the liver X receptor (LXR) and increases the expression of sterol regulatory element-binding protein-1c (SREBP-1c). (12) SREBP-1c, a transcription factor, promotes the expression of genes essential for fatty acid synthesis, including fatty acid synthase (FAS) (15) and peroxisome proliferator-activated receptor (PPAR). (13) The cytoplasmic FAS complex transforms acetyl-CoA and malonyl-CoA into palmitic acid, using NADPH as a cofactor (14). Palmitic acid contributes to key fatty acids in triglycerides. (18) Overexpressed PPAR induces serine-palmitoyl transferase (SPT) expression, condensing serine and palmitic acid into ceramide within the endoplasmic reticulum, a critical component in sphingolipid synthesis. (16) PPARs initiate phospholipid transfer protein (PLTP) synthesis, enabling phospholipid transfer. (17) PPARs induce CD36 receptor expression, aiding fatty acid and lipoprotein uptake. (19) The interaction between HBV and NTCP disrupts bile acid metabolism, elevating serum bile acid levels.
